Relations of Homo sapiens CABP5 in Comparative Toxicogenomics Database, through Pathway Commons

CABP5 is affected by aflatoxin B1 [PMID 27153756]; benzo[a]pyrene [PMID 27901495]; cylindrospermopsin [PMID 24921660]; daidzein [PMID 27424125]; daidzein 7-O-beta-D-glucoside [PMID 27424125]; genistein [PMID 27424125]; genistein 7-O-beta-D-glucoside [PMID 27424125]; glycitein [PMID 27424125]; glycitin [PMID 27424125].